Bromazepam
Homo sapiens, Comparative Toxicogenomics Database, MeSH D001960

Bromazepam results in decreased activity of protein:
- AKR1C3 (PMID 11995921)

Effects on cell and tissue processes:
- Bromazepam results in decreased regulation of blood pressure, in Cardiovascular System (PMID 14076)
